Text mining of the figure suggests these Homo sapiens genes: EGFR, HBEGF, SRC, JAK2, RHO, IRS1, STAT3, GRB2, MTOR, PKD2, CRK
Text mining of the figure suggests these Mus musculus genes: Egfr, Hbegf, Src, gs, Gs, Jak2, ac, Rho, Irs1, Stat3, Grb2, ras, Mtor, Pkd2, Crk

Caption: Schematic description of the signaling pathways known to be activated by CCK1R and CCK2R. In addition to signaling pathways classically activated by G protein-coupled receptors such as the PLC-β/diacylglycerol (DAG)/Ca2+/PKC cascade or the adenyl cyclase (AC) pathway, CCK receptors also induce several other signaling pathways known to be activated by tyrosine kinase receptors: 1) the MAPK pathways including ERK, JNK, and p38-MAPK; 2) the phosphatidylinositol 3-kinase (PI3K) pathway; or 3) the PLC-β pathway. Activation of nonreceptor tyrosine kinases including Src, JAK2, FAK, and PYK2 is also an early event in CCK receptor signaling. These tyrosine kinases are involved in particular upstream of the MAP kinase or PI3K pathways and in intracellular events related to cell adhesion (see text for details). Finally, CCK2R are also known to induce epidermal growth factor (EGF) receptor transactivation. Arrows correspond to positive stimulations. From Ref. .
Paper: Cholecystokinin and pancreatic cancer: the chicken or the egg?. Jill P. Smith, et al. Am J Physiol Gastrointest Liver Physiol. 2014 Jan 15;306(2):G91-G101. PMC4073990, F4
Pathway figure: Schematic description of the signaling pathways known to be activated by CCK1R and CCK2R
